MNXR167455: reaction in the MetaNetX namespace

Reaction: 1,2,3-tri-(9Z-octadecenoyl)-glycerol (MNXM1107758) + H2O (WATER) = (9Z)-octadecenoate (MNXM1364393) + 2,3-di-(9Z)-octadecenoyl-sn-glycerol (MNXM145611) + H(+) (MNXM1)
Mass and charge balanced.
Compounds:
- 1,2,3-tri-(9Z-octadecenoyl)-glycerol (MNXM1107758; chebi:53753), C57H104O6, charge 0, SMILES CCCCCCCC/C=C\CCCCCCCC(=O)OCC(COC(=O)CCCCCCC/C=C\CCCCCCCC)OC(=O)CCCCCCC/C=C\CCCCCCCC
- H2O (WATER; mnx:WATER), H2O, charge 0, SMILES [H]O[H]
- (9Z)-octadecenoate (MNXM1364393; chebi:30823), C18H33O2, charge -1, SMILES CCCCCCCC/C=C\CCCCCCCC(=O)[O-]
- 2,3-di-(9Z)-octadecenoyl-sn-glycerol (MNXM145611; chebi:75824), C39H72O5, charge 0, SMILES CCCCCCCC/C=C\CCCCCCCC(=O)OC[C@@H](CO)OC(=O)CCCCCCC/C=C\CCCCCCCC
- H(+) (MNXM1; mnx:PROTON), H, charge 1, SMILES [H+]

The same reaction in each source database:
- Rhea 38391: 1,2,3-tri-(9Z-octadecenoyl)-glycerol + H2O = 2,3-di-(9Z)-octadecenoyl-sn-glycerol + (9Z)-octadecenoate + H(+)
